SGK3 (serum/glucocorticoid regulated kinase family, member 3)
Signalling relations curated in SPIKE. Organism: Homo sapiens.

Upstream: MIR21 inhibits (-) SGK3. quantitative RT-PCR [Frankel 2008, PMID 17991735]
Interacts with: GSK3B (IP) [PMID 16189514]; ITCH [PMID 16888620]; PDK1 [PMID 16888620]